A mathematical model

Component membrane
  values: V = -86.2778 millivolt, R = 8314.47 millijoule per mole kelvin, T = 310 kelvin, F = 96485.3 coulomb per mole, Cm = 9.5e-05 microF, stim_start = 0.02 second, stim_end = 9 second, stim_period = 0.5 second, stim_duration = 0.002 second, stim_amplitude = -1.8 nanoA
  i_Stim = {stim_amplitude if time >= stim_start and time <= stim_end and time - stim_start - floor((time - stim_start) / stim_period) * stim_period <= stim_duration; otherwise 0}
  d(V)/dtime = (-1) / Cm * (i_Stim + i_K1 + i_to + i_K + i_NaK + i_Na + i_b_Na + i_Ca_L_Na_cyt + i_Ca_L_Na_ds + i_NaCa_cyt + i_NaCa_ds + i_Ca_L_Ca_cyt + i_Ca_L_Ca_ds + i_Ca_L_K_cyt + i_Ca_L_K_ds + i_b_Ca + i_b_K)
Component reversal_potentials
  E_Na = R * T / F * ln(Na_o / Na_i)
  E_K = R * T / F * ln(K_o / K_i)
  E_Ca = 0.5 * R * T / F * ln(Ca_o / Ca_i)
  E_mh = R * T / F * ln((Na_o + 0.12 * K_o) / (Na_i + 0.12 * K_i))
Component time_independent_potassium_current
  values: K_mk1 = 10 millimolar, g_K1 = 0.12 microS
  i_K1 = g_K1 * K_o / (K_o + K_mk1) * (V - E_K) / (1 + exp((V - E_K + 10) * F * 1.67 / (R * T)))
Component time_dependent_potassium_current
  values: i_K_max = 1.5 nanoA
  I_K = i_K_max * (K_i - K_o * exp((-V) * F / (R * T))) / 140
  i_K = x * I_K
Component time_dependent_potassium_current_x_gate
  values: x = 2.3455e-06, delta_x = 0.0001 millivolt
  E0_x = V + 22 - 40
  alpha_x = {2.5 if abs(E0_x) < delta_x; otherwise 3 * 0.5 * E0_x / (1 - exp((-E0_x) / 5))}
  beta_x = {2.5 if abs(E0_x) < delta_x; otherwise 3 * 0.178 * E0_x / (exp(E0_x / 15) - 1)}
  d(x)/dtime = alpha_x * (1 - x) - beta_x * x
Component fast_sodium_current
  values: g_Na = 0.6 microS
  i_Na = g_Na * m^3 * h * (V - E_mh)
Component fast_sodium_current_m_gate
  values: m = 0.003956, delta_m = 1e-05 millivolt
  E0_m = V + 41
  alpha_m = {2000 if abs(E0_m) < delta_m; otherwise 200 * E0_m / (1 - exp((-0.1) * E0_m))}
  beta_m = 8000 * exp((-0.056) * (V + 66))
  d(m)/dtime = alpha_m * (1 - m) - beta_m * m
Component fast_sodium_current_h_gate
  values: h = 0.975989, shift_h = 0 millivolt
  alpha_h = 20 * exp((-0.125) * (V + 75 - shift_h))
  beta_h = 2000 / (1 + 320 * exp((-0.1) * (V + 75 - shift_h)))
  d(h)/dtime = alpha_h * (1 - h) - beta_h * h
Component sodium_background_current
  values: g_bna = 0.0001 microS
  i_b_Na = g_bna * (V - E_Na)
Component potassium_background_current
  values: g_bk = 0.004 microS
  i_b_K = g_bk * (V - E_K)
Component L_type_Ca_channel
  values: P_Ca_L = 0.06 nanoA per millimolar, P_CaK = 0.003, P_CaNa = 0.01, Km_f2 = 100000 millimolar, Km_f2ds = 0.001 millimolar, R_decay = 20 per second, FrICa = 1
  i_Ca_L_Ca_cyt = (1 - FrICa) * 4 * P_Ca_L * d * f * f2 * (V - 50) * F / (R * T) / (1 - exp((-(V - 50)) * F * 2 / (R * T))) * (Ca_i * exp(100 * F / (R * T)) - Ca_o * exp((-(V - 50)) * F * 2 / (R * T)))
  i_Ca_L_K_cyt = (1 - FrICa) * P_CaK * P_Ca_L * d * f * f2 * (V - 50) * F / (R * T) / (1 - exp((-(V - 50)) * F / (R * T))) * (K_i * exp(50 * F / (R * T)) - K_o * exp((-(V - 50)) * F / (R * T)))
  i_Ca_L_Na_cyt = (1 - FrICa) * P_CaNa * P_Ca_L * d * f * f2 * (V - 50) * F / (R * T) / (1 - exp((-(V - 50)) * F / (R * T))) * (Na_i * exp(50 * F / (R * T)) - Na_o * exp((-(V - 50)) * F / (R * T)))
  i_Ca_L_Ca_ds = FrICa * 4 * P_Ca_L * d * f * f2ds * (V - 50) * F / (R * T) / (1 - exp((-(V - 50)) * F * 2 / (R * T))) * (Ca_i * exp(100 * F / (R * T)) - Ca_o * exp((-(V - 50)) * F * 2 / (R * T)))
  i_Ca_L_K_ds = FrICa * P_CaK * P_Ca_L * d * f * f2ds * (V - 50) * F / (R * T) / (1 - exp((-(V - 50)) * F / (R * T))) * (K_i * exp(50 * F / (R * T)) - K_o * exp((-(V - 50)) * F / (R * T)))
  i_Ca_L_Na_ds = FrICa * P_CaNa * P_Ca_L * d * f * f2ds * (V - 50) * F / (R * T) / (1 - exp((-(V - 50)) * F / (R * T))) * (Na_i * exp(50 * F / (R * T)) - Na_o * exp((-(V - 50)) * F / (R * T)))
  i_Ca_L = i_Ca_L_Ca_cyt + i_Ca_L_K_cyt + i_Ca_L_Na_cyt + i_Ca_L_Ca_ds + i_Ca_L_K_ds + i_Ca_L_Na_ds
Component L_type_Ca_channel_d_gate
  values: d = 3.06884e-12, speed_d = 10
  E0_d = V + 24 - 20
  alpha_d = {120 if abs(E0_d) < 0.0001; otherwise 30 * E0_d / (1 - exp((-E0_d) / 3))}
  beta_d = {120 if abs(E0_d) < 0.0001; otherwise 12 * E0_d / (exp(E0_d / 7.5) - 1)}
  d(d)/dtime = speed_d * (alpha_d * (1 - d) - beta_d * d)
Component L_type_Ca_channel_f_gate
  values: f = 0.999998, speed_f = 2, delta_f = 0.0001 millivolt
  E0_f = V + 34 - 10
  alpha_f = {25 if abs(E0_f) < delta_f; otherwise 6.25 * E0_f / (exp(E0_f / 5.5) - 1)}
  beta_f = 12 / (1 + exp((-1) * (V + 34) / 5.5))
  d(f)/dtime = speed_f * (alpha_f * (1 - f) - beta_f * f)
Component L_type_Ca_channel_f2_gate
  values: f2 = 0.994096
  d(f2)/dtime = 1 - 1 * (Ca_i / (Km_f2 + Ca_i) + f2)
Component L_type_Ca_channel_f2ds_gate
  values: f2ds = 0.438787
  d(f2ds)/dtime = R_decay * (1 - (Ca_ds / (Km_f2ds + Ca_ds) + f2ds))
Component calcium_background_current
  values: g_bca = 0.00025 microS
  i_b_Ca = g_bca * (V - E_Ca)
Component transient_outward_current
  values: g_to = 0.08 microS, g_tos = 0.15
  i_to = g_to * (g_tos + s * (1 - g_tos)) * r * (V - E_K)
Component transient_outward_current_s_gate
  values: s = 0.954689
  alpha_s = 0.26 * 0.033 * exp((-V) / 14.875)
  beta_s = 0.26 * 33 / (1 + exp((-(V + 10)) / 7))
  d(s)/dtime = alpha_s * (1 - s) - beta_s * s
Component transient_outward_current_r_gate
  values: r = 2.4223e-05
  d(r)/dtime = 333 * (1 / (1 + exp((-(V + 4 - 24)) / 10)) - r)
Component sodium_potassium_pump
  values: i_NaK_max = 0.7 nanoA, K_mK = 1 millimolar, K_mNa = 40 millimolar
  i_NaK = i_NaK_max * K_o / (K_mK + K_o) * Na_i / (K_mNa + Na_i)
Component sodium_calcium_exchanger
  values: k_NaCa = 0.0002 nanoA, n_NaCa = 3, d_NaCa = 0.005, gamma = 0.5, FRiNaCa = 0.001
  i_NaCa_cyt = (1 - FRiNaCa) * k_NaCa * (exp(gamma * (n_NaCa - 2) * V * F / (R * T)) * Na_i^n_NaCa * Ca_o - exp((gamma - 1) * (n_NaCa - 2) * V * F / (R * T)) * Na_o^n_NaCa * Ca_i) / ((1 + d_NaCa * (Ca_i * Na_o^n_NaCa + Ca_o * Na_i^n_NaCa)) * (1 + Ca_i / 0.0069))
  i_NaCa_ds = FRiNaCa * k_NaCa * (exp(gamma * (n_NaCa - 2) * V * F / (R * T)) * Na_i^n_NaCa * Ca_o - exp((gamma - 1) * (n_NaCa - 2) * V * F / (R * T)) * Na_o^n_NaCa * Ca_ds) / ((1 + d_NaCa * (Ca_ds * Na_o^n_NaCa + Ca_o * Na_i^n_NaCa)) * (1 + Ca_ds / 0.0069))
  i_NaCa = i_NaCa_cyt + i_NaCa_ds
Component sarcoplasmic_reticulum_calcium_pump
  values: K_cyca = 0.0003 millimolar, K_xcs = 0.4, K_srca = 0.5 millimolar, alpha_up = 0.4 millimolar per second, beta_up = 0.03 millimolar per second
  K_1 = K_cyca * K_xcs / K_srca
  K_2 = Ca_i + Ca_up * K_1 + K_cyca * K_xcs + K_cyca
  i_up = Ca_i / K_2 * alpha_up - Ca_up * K_1 / K_2 * beta_up
Component calcium_translocation
  i_trans = 50 * (Ca_up - Ca_rel)
Component calcium_release
  values: K_leak_rate = 0.05 per second, K_m_rel = 250 per second, K_m_Ca_cyt = 0.0005 millimolar, K_m_Ca_ds = 0.01 millimolar, ActFrac = 0.0113161, ProdFrac = 0.940256
  VoltDep = exp(0.08 * (V - 40))
  CaiReg = Ca_i / (Ca_i + K_m_Ca_cyt)
  CadsReg = Ca_ds / (Ca_ds + K_m_Ca_ds)
  RegBindSite = CaiReg + (1 - CaiReg) * CadsReg
  ActRate = 0 * VoltDep + 500 * RegBindSite^2
  InactRate = 60 + 500 * RegBindSite^2
  SpeedRel = {5 if V < -50; otherwise 1}
  PrecFrac = 1 - ActFrac - ProdFrac
  d(ActFrac)/dtime = PrecFrac * SpeedRel * ActRate - ActFrac * SpeedRel * InactRate
  d(ProdFrac)/dtime = ActFrac * SpeedRel * InactRate - SpeedRel * 1 * ProdFrac
  i_rel = ((ActFrac / (ActFrac + 0.25))^2 * K_m_rel + K_leak_rate) * Ca_rel
Component extracellular_sodium_concentration
  values: Na_o = 148.5 millimolar
Component intracellular_sodium_concentration
  values: Na_i = 6.835 millimolar
  d(Na_i)/dtime = (-1) / (1 * V_i * F) * (i_Na + i_b_Na + 3 * i_NaK + 3 * i_NaCa_cyt + i_Ca_L_Na_cyt + i_Ca_L_Na_ds)
Component extracellular_calcium_concentration
  values: Ca_o = 2.5 millimolar
Component extracellular_potassium_concentration
  values: K_o = 5.3201 millimolar, K_b = 5.4 millimolar, pf = 0.7 per second
  d(K_o)/dtime = 1 * (i_K1 + i_to + i_Ca_L_K_cyt + i_Ca_L_K_ds + (-2) * i_NaK + i_K + i_b_K) / (1 * V_e * F) - pf * (K_o - K_b)
Component intracellular_potassium_concentration
  values: K_i = 140.133 millimolar
  d(K_i)/dtime = (-1) / (1 * V_i * F) * (i_K1 + i_K + i_Ca_L_K_cyt + i_Ca_L_K_ds + i_to + i_b_K - 2 * i_NaK)
Component intracellular_calcium_concentration
  values: Ca_i = 7.07933e-05 millimolar, Ca_ds = 0.0008364 millimolar, Ca_up = 0.479749 millimolar, Ca_rel = 0.43984 millimolar, Ca_Calmod = 0.0024448 millimolar, Ca_Trop = 0.0017012 millimolar, Calmod = 0.02 millimolar, Trop = 0.05 millimolar, alpha_Calmod = 100000 per millimolar second, beta_Calmod = 50 per second, alpha_Trop = 100000 per millimolar second, beta_Trop = 200 per second, radius = 12 micrometre, length = 74 micrometre, V_ds_ratio = 0.1, V_rel_ratio = 0.1, V_e_ratio = 0.4, V_up_ratio = 0.01, Kdecay = 10 per second
  V_Cell = 3.14159 * (radius / 1000)^2 * length / 1000
  V_i_ratio = 1 - V_e_ratio - V_up_ratio - V_rel_ratio
  V_i = V_Cell * V_i_ratio
  V_e = V_Cell * V_e_ratio
  d(Ca_i)/dtime = (-1) / (2 * 1 * V_i * F) * (i_Ca_L_Ca_cyt + i_b_Ca - 2 * i_NaCa_cyt) + Ca_ds * V_ds_ratio * Kdecay + i_rel * V_rel_ratio / V_i_ratio - d(Ca_Calmod)/dtime - d(Ca_Trop)/dtime - i_up
  d(Ca_ds)/dtime = (-1) * i_Ca_L_Ca_ds / (2 * V_ds_ratio * 1 * V_i * F) - Ca_ds * Kdecay
  d(Ca_up)/dtime = V_i_ratio / V_up_ratio * i_up - i_trans
  d(Ca_rel)/dtime = V_up_ratio / V_rel_ratio * i_trans - i_rel
  d(Ca_Calmod)/dtime = alpha_Calmod * Ca_i * (Calmod - Ca_Calmod) - beta_Calmod * Ca_Calmod
  d(Ca_Trop)/dtime = alpha_Trop * Ca_i * (Trop - Ca_Trop) - beta_Trop * Ca_Trop

This is Espinosa Model - healthy version (CellML model, repository ModelEngineering/ExplorerSB).



This CellML model runs in both OpenCell and COR to recreate the published results. The model is valid CellML, and the units have been checked and they are consistent. This version of the model is for a healthy heart.
Chronic exposure of adult rats to a simulated altitude of 4500 meters is accompanied by right ventricular hypertrophy which is, at least, partially attributable to an enlargement of right ventricular myocytes. This work contributes to the understanding of cardiovascular system modifications induced by changes in the atmospheric environment.
Hypertrophied myocytes show an important increase in action potential duration, particularly at the delayed phase of the repolarisation. Although it is well known that Ito and ICaL are decreased in hypertrophied rats, we hypothesized that the Na+/Ca2+ exchange current could be implied in the prolongation of action potential duration in hypertrophied cells. The electrophysiological study of myocytes was achieved using the whole cell configuration of the patch clamp technique. This configuration was obtained in two ways: the conventional broken patch technique, which allows to control the internal medium composition and to buffer the intracellular calcium, and the perforated patch technique which allows to respect the internal composition of each cell.
In order to test for the implication of Na+/Ca2+ exchange current, we compared the action potentials obtained in control and in hypertrophied cells, in ionic conditions where the Na+/Ca2+ exchanger was either present or blocked.
The Na+/Ca2+ exchanger current measured in voltage clamp conditions was also compared in control and hypertrophied cells.
Our results clearly show and implication of Na+/Ca2+ exchanger current in the prolongation of action potentials recorded in hypertrophied cells. Concerning the underlying mechanisms, the voltage clamp experiments show that the increased exchanger current is induced by a modification of the driving force for the exchanger rather than by a modification of “conductance” or density of Na+/Ca2+ exchanger proteins. The modification of the driving force could be induced by a change in the regulation of calcium concentration by the sarcoplasmic reticulum or by the action potential duration itself.
The experimental data acquired in this study, were used in a mathematical simulation of the action potential (Oxsoft Heart model). One of the most interesting result obtained by this method is the high implication of a persistent sodium current in the hypertrophied cell action potentials.
This model was taken from the PhD thesis of Leon Espinosa:
L'Echange Na+ /Ca2+ dans l'Hypertrophie Ventriculaire D'Altitude chez le Rat: Etude Electrophysiologique et Utilisation du Modele "Oxsoft Heart", Leon Espinosa, 1998.